Pathway: Biosynthesis of secondary metabolites (part 4 of 29)
KEGG reference pathway map01110

Histidine biosynthesis, PRPP => histidine (module M00026):
8. L-Histidinol phosphate <=> L-Histidinol. Reaction R03013: L-Histidinol phosphate + H2O <=> L-Histidinol + Orthophosphate [EC 3.1.3.15]. Catalysed by imidazoleglycerol-phosphate dehydratase / histidinol-phosphatase (hisB, K01089); histidinol-phosphatase (PHP family) (hisK, hisJ, K04486); histidinol-phosphatase (hisN, K05602); inositol-phosphate phosphatase / L-galactose 1-phosphate phosphatase / histidinol-phosphatase (IMPL2, K18649); histidinol-phosphatase (K28842).
9. L-Histidinol <=> L-Histidinal. Reaction R03012: L-Histidinol + NAD+ <=> L-Histidinal + NADH + H+ [EC 1.1.1.23]. Catalysed by histidinol dehydrogenase (hisD, K00013); phosphoribosyl-ATP pyrophosphohydrolase / phosphoribosyl-AMP cyclohydrolase / histidinol dehydrogenase (HIS4, K14152).
10. L-Histidinal <=> L-Histidine. Reaction R01163: L-Histidinal + H2O + NAD+ <=> L-Histidine + NADH + H+ [EC 1.1.1.23]. Catalysed by histidinol dehydrogenase (hisD, K00013); phosphoribosyl-ATP pyrophosphohydrolase / phosphoribosyl-AMP cyclohydrolase / histidinol dehydrogenase (HIS4, K14152).

Heme biosynthesis, plants and bacteria, glutamate => heme (module M00121):
1. L-Glutamate <=> L-Glutamyl-tRNA(Glu). Reaction R05578: tRNA(Glu) + L-Glutamate + ATP <=> L-Glutamyl-tRNA(Glu) + Diphosphate + AMP [EC 6.1.1.17, 6.1.1.24]. Catalysed by glutamyl-tRNA synthetase (EARS, gltX, K01885); bifunctional glutamyl/prolyl-tRNA synthetase (EPRS, K14163).
2. L-Glutamyl-tRNA(Glu) <=> (S)-4-Amino-5-oxopentanoate. Reaction R04109: L-Glutamyl-tRNA(Glu) + NADPH + H+ <=> (S)-4-Amino-5-oxopentanoate + tRNA(Glu) + NADP+ [EC 1.2.1.70]. Catalysed by glutamyl-tRNA reductase (hemA, K02492).
3. (S)-4-Amino-5-oxopentanoate <=> 5-Aminolevulinate. Reaction R02272: 5-Aminolevulinate <=> (S)-4-Amino-5-oxopentanoate [EC 5.4.3.8]. Catalysed by glutamate-1-semialdehyde 2,1-aminomutase (hemL, K01845).
4. 5-Aminolevulinate <=> Porphobilinogen. Reaction R00036: 2 5-Aminolevulinate <=> Porphobilinogen + 2 H2O [EC 4.2.1.24]. Catalysed by porphobilinogen synthase (hemB, ALAD, K01698).
5. Porphobilinogen <=> Hydroxymethylbilane. Reaction R00084: 4 Porphobilinogen + H2O <=> Hydroxymethylbilane + 4 Ammonia [EC 2.5.1.61]. Catalysed by hydroxymethylbilane synthase (hemC, HMBS, K01749).
6. Hydroxymethylbilane <=> Uroporphyrinogen III. Reaction R03165: Hydroxymethylbilane <=> Uroporphyrinogen III + H2O [EC 4.2.1.75]. Catalysed by uroporphyrinogen-III synthase (hemD, UROS, K01719); uroporphyrinogen III methyltransferase / synthase (cobA-hemD, K13542); uroporphyrinogen III methyltransferase / synthase (hemDX, K13543).
7. Uroporphyrinogen III <=> Coproporphyrinogen III. Reaction R03197: Uroporphyrinogen III <=> Coproporphyrinogen III + 4 CO2 [EC 4.1.1.37]. Catalysed by uroporphyrinogen decarboxylase (hemE, UROD, K01599).
8. Coproporphyrinogen III <=> Protoporphyrinogen IX. Reaction R03220: Coproporphyrinogen III + Oxygen <=> Protoporphyrinogen IX + 2 CO2 + 2 H2O [EC 1.3.3.3]. Catalysed by coproporphyrinogen III oxidase (CPOX, hemF, K00228). Alternatively: Reaction R06895: Coproporphyrinogen III + 2 S-Adenosyl-L-methionine <=> Protoporphyrinogen IX + 2 CO2 + 2 L-Methionine + 2 5'-Deoxyadenosine [EC 1.3.98.3]. Catalysed by oxygen-independent coproporphyrinogen III oxidase (hemN, hemZ, K02495).
9. Protoporphyrinogen IX => Protoporphyrin. Reaction R03222: Protoporphyrinogen IX + 3 Oxygen <=> Protoporphyrin + 3 Hydrogen peroxide [EC 1.3.3.4]. Catalysed by protoporphyrinogen/coproporphyrinogen III oxidase (PPOX, hemY, K00231). Alternatively: Reaction R09489: Protoporphyrinogen IX + 3 Quinone <=> Protoporphyrin + 3 Hydroquinone [EC 1.3.5.3]. Catalysed by menaquinone-dependent protoporphyrinogen oxidase (hemG, K00230). Alternatively: Reaction R12605: Protoporphyrinogen IX + 3 Acceptor <=> Protoporphyrin + 3 Reduced acceptor [EC 1.3.99.-]. Catalysed by protoporphyrinogen IX oxidase (hemJ, K08973).
10. Protoporphyrin <=> Heme. Reaction R00310: Protoporphyrin + Fe2+ <=> Heme + 2 H+ [EC 4.98.1.1]. Catalysed by protoporphyrin/coproporphyrin ferrochelatase (hemH, FECH, K01772).

Photorespiration (module M00532):
1. D-Ribulose 1,5-bisphosphate <=> 2-Phosphoglycolate + 3-Phospho-D-glycerate. Reaction R03140: D-Ribulose 1,5-bisphosphate + Oxygen <=> 3-Phospho-D-glycerate + 2-Phosphoglycolate [EC 4.1.1.39]. Catalysed by ribulose-bisphosphate carboxylase large chain (rbcL, cbbL, K01601); ribulose-bisphosphate carboxylase small chain (rbcS, cbbS, K01602).
2. 2-Phosphoglycolate <=> Glycolate. Reaction R01334: 2-Phosphoglycolate + H2O <=> Glycolate + Orthophosphate [EC 3.1.3.18]. Catalysed by phosphoglycolate phosphatase (gph, K01091); phosphoglycolate phosphatase (PGP, PGLP, K19269); phosphoglycolate phosphatase (pgp, K22223).
3. Reaction R00475: Glycolate + Oxygen <=> Glyoxylate + Hydrogen peroxide [EC 1.1.3.15]. Catalysed by glycolate dehydrogenase FAD-linked subunit (glcD, K00104); glycolate dehydrogenase FAD-binding subunit (glcE, K11472); glycolate dehydrogenase iron-sulfur subunit (glcF, K11473); (S)-2-hydroxy-acid oxidase (HAO, K11517).
4. Hydrogen peroxide <=> Oxygen. Reaction R00009: 2 Hydrogen peroxide <=> Oxygen + 2 H2O [EC 1.11.1.21, 1.11.1.6]. Catalysed by catalase (katE, CAT, K03781).
5. From the product of step 3: Glyoxylate + L-Glutamate <=> 2-Oxoglutarate + Glycine. Reaction R00372: Glycine + 2-Oxoglutarate <=> Glyoxylate + L-Glutamate [EC 2.6.1.4, 2.6.1.44, 2.6.1.-]. Catalysed by alanine-glyoxylate transaminase / (R)-3-amino-2-methylpropionate-pyruvate transaminase (AGXT2, K00827); alanine-glyoxylate transaminase / serine-glyoxylate transaminase / serine-pyruvate transaminase (AGXT, K00830); 2-aminoadipate transaminase (LYSN, K05825); glutamate--glyoxylate aminotransferase (GGAT, K14272).
Alternative to step 5: Glyoxylate => Glycine. Reaction R00369: L-Alanine + Glyoxylate <=> Pyruvate + Glycine [EC 2.6.1.44, 2.6.1.-]. Catalysed by alanine-glyoxylate transaminase / (R)-3-amino-2-methylpropionate-pyruvate transaminase (AGXT2, K00827); alanine-glyoxylate transaminase / serine-glyoxylate transaminase / serine-pyruvate transaminase (AGXT, K00830); 2-aminoadipate transaminase (LYSN, K05825); glutamate--glyoxylate aminotransferase (GGAT, K14272).
6. Glycine <=> L-Serine. Reaction R00945: 5,10-Methylenetetrahydrofolate + Glycine + H2O <=> Tetrahydrofolate + L-Serine [EC 2.1.2.1]. Catalysed by glycine hydroxymethyltransferase (glyA, SHMT, K00600).
7. Reaction R00588: L-Serine + Glyoxylate <=> Hydroxypyruvate + Glycine [EC 2.6.1.45]. Catalysed by alanine-glyoxylate transaminase / serine-glyoxylate transaminase / serine-pyruvate transaminase (AGXT, K00830).
8. Hydroxypyruvate <=> D-Glycerate. Reaction R01388: D-Glycerate + NAD+ <=> Hydroxypyruvate + NADH + H+ [EC 1.1.1.26, 1.1.1.29, 1.1.1.81]. Catalysed by glyoxylate reductase (gyaR, GOR1, K00015); glycerate dehydrogenase (hprA, K00018); glyoxylate/hydroxypyruvate reductase (GRHPR, K00049); glyoxylate/hydroxypyruvate/2-ketogluconate reductase (ghrB, K00090); glyoxylate/hydroxypyruvate reductase (ghrA, K12972); glycerate dehydrogenase (HPR1, K15893); glyoxylate/hydroxypyruvate reductase (HPR2_3, K15919); hydroxypyruvate reductase (K22982). Alternatively: Reaction R01392: D-Glycerate + NADP+ <=> Hydroxypyruvate + NADPH + H+ [EC 1.1.1.79, 1.1.1.81]. Catalysed by glyoxylate/hydroxypyruvate reductase (GRHPR, K00049); glyoxylate/hydroxypyruvate/2-ketogluconate reductase (ghrB, K00090); glyoxylate/hydroxypyruvate reductase (ghrA, K12972); glyoxylate/hydroxypyruvate reductase (HPR2_3, K15919); glyoxylate/succinic semialdehyde reductase (GLYR, K18121); hydroxypyruvate reductase (K22982).
9. D-Glycerate <=> 3-Phospho-D-glycerate. Reaction R01514: ATP + D-Glycerate <=> ADP + 3-Phospho-D-glycerate [EC 2.7.1.31]. Catalysed by D-glycerate 3-kinase (GLYK, K15918).
10. From the product of step 7: Glycine <=> Ammonia. Reaction R01221: Glycine + Tetrahydrofolate + NAD+ <=> 5,10-Methylenetetrahydrofolate + Ammonia + CO2 + NADH + H+ [EC 1.4.1.27]. Catalysed by glycine cleavage system P protein (glycine dehydrogenase) (GLDC, gcvP, K00281); glycine cleavage system P protein (glycine dehydrogenase) subunit 1 (gcvPA, K00282); glycine cleavage system P protein (glycine dehydrogenase) subunit 2 (gcvPB, K00283); dihydrolipoyl dehydrogenase (DLD, lpd, K00382); glycine cleavage system T protein (aminomethyltransferase) (gcvT, AMT, K00605); glycine cleavage system H protein (gcvH, GCSH, K02437).

Acarbose biosynthesis, sedoheptulopyranose-7P => acarbose (module M00814):
1. alpha-D-Sedoheptulopyranose 7-phosphate <=> 2-epi-5-epi-Valiolone. Reaction R10937: alpha-D-Sedoheptulopyranose 7-phosphate <=> 2-epi-5-epi-Valiolone + Orthophosphate [EC 4.2.3.152]. Catalysed by 2-epi-5-epi-valiolone synthase (acbC, salQ, K19969).
2. 2-epi-5-epi-Valiolone <=> 2-epi-5-epi-Valiolone 7-phosphate. Reaction R11185: ATP + 2-epi-5-epi-Valiolone <=> ADP + 2-epi-5-epi-Valiolone 7-phosphate [EC 2.7.1.188]. Catalysed by 2-epi-5-epi-valiolone 7-kinase (acbM, K19979).
3. Reaction R11081: 2-epi-5-epi-Valiolone 7-phosphate <=> 5-epi-Valiolone 7-phosphate [EC 5.1.3.35]. Catalysed by 2-epi-5-epi-valiolone 7-phosphate 2-epimerase (acbO, K19974).
4. 5-epi-Valiolone 7-phosphate <=> 5-epi-Valiolol 7-phosphate. Reaction R11243: 5-epi-Valiolone 7-phosphate + NADH + H+ <=> 5-epi-Valiolol 7-phosphate + NAD+ [EC 1.1.1.-]. Catalysed by 2-epi-valiolone-7-phosphate 1-reductase (acbL, K20424).
5. Reaction R11244: 5-epi-Valiolol 7-phosphate <=> 1-epi-Valienol 7-phosphate. Catalysed by cyclitol oxidoreductase (acbN, K20425).
6. Reaction R11245: 1-epi-Valienol 7-phosphate <=> 1,7-Diphospho-1-epi-valienol. Catalysed by 1-epi-valienol-7-phosphate kinase (acbU, K20426).
7. 1,7-Diphospho-1-epi-valienol <=> NDP-1-epi-valienol 7-phosphate. Reaction R11246: 1,7-Diphospho-1-epi-valienol + Nucleoside triphosphate <=> NDP-1-epi-valienol 7-phosphate + Diphosphate [EC 2.7.7.91]. Catalysed by valienol-1-phosphate guanylyltransferase (acbR, vldB, K20427).
8. dTDP-4-amino-4,6-dideoxy-D-glucose + NDP-1-epi-valienol 7-phosphate <=> dTDP-acarviose-7-phosphate. Reaction R11247: NDP-1-epi-valienol 7-phosphate + dTDP-4-amino-4,6-dideoxy-D-glucose <=> dTDP-acarviose-7-phosphate [EC 2.4.-.-]. Catalysed by glycosyltransferase AcbS (acbS, K20430).
9. Reaction R11248: dTDP-acarviose-7-phosphate <=> Acarbose 7IV-phosphate.
10. Reaction R11305: Acarbose 7IV-phosphate <=> Acarbose.

Undecylprodigiosin biosynthesis, L-proline => undecylprodigiosin (module M00838):
1. L-Proline <=> L-Prolyl-[pcp]. Reaction R06746: L-Proline + Peptidyl-carrier protein + ATP <=> L-Prolyl-[pcp] + AMP + Diphosphate [EC 6.2.1.53]. Catalysed by L-proline---[L-prolyl-carrier protein] ligase (cloN4, couN4, K12719); peptidyl carrier protein (cloN5, couN5, K12720); L-proline---[L-prolyl-carrier protein] ligase (pigI, redM, K21780); peptidyl carrier protein (pigG, redO, K21781).
2. L-Prolyl-[pcp] <=> Pyrrole-2-carbonyl-[pcp]. Reaction R06747: L-Prolyl-[pcp] + 2 Electron-transferring flavoprotein <=> Pyrrole-2-carbonyl-[pcp] + 2 Reduced electron-transferring flavoprotein [EC 1.3.8.14]. Catalysed by L-prolyl-[peptidyl-carrier protein] dehydrogenase (cloN3, couN3, K12721); L-prolyl-PCP dehydrogenase (pigA, redW, K21782).
3. Pyrrole-2-carbonyl-[pcp] <=> Pyrrolyl-2-carboxyl-S-[acyl-carrier protein]. Reaction R11665: Pyrrole-2-carbonyl-[pcp] + Acyl-carrier protein <=> Pyrrolyl-2-carboxyl-S-[acyl-carrier protein] + Peptidyl-carrier protein [EC 2.3.1.-]. Catalysed by beta-ketoacyl ACP synthase (pigJ, redX, K21783).
4. Pyrrolyl-2-carboxyl-S-[acyl-carrier protein] <=> 4-Hydroxy-2,2'-bipyrrole-5-methanol. Reaction R11667: Pyrrolyl-2-carboxyl-S-[acyl-carrier protein] + Malonyl-CoA + L-Serine <=> 4-Hydroxy-2,2'-bipyrrole-5-methanol + CoA + Acyl-carrier protein + 2 CO2 + H2O. Catalysed by 4-hydroxy-2,2'-bipyrrole-5-methanol synthase (pigH, redN, K21784).
5. 4-Hydroxy-2,2'-bipyrrole-5-methanol <=> 4-Hydroxy-2,2'-bipyrrole-5-carbaldehyde. Reaction R11668: 4-Hydroxy-2,2'-bipyrrole-5-methanol + NADP+ <=> 4-Hydroxy-2,2'-bipyrrole-5-carbaldehyde + NADPH + H+. Catalysed by 4-hydroxy-2,2'-bipyrrole-5-methanol dehydrogenase (pigM, redV, K21785). Alternatively: Reaction R11669: 4-Hydroxy-2,2'-bipyrrole-5-methanol + NAD+ <=> 4-Hydroxy-2,2'-bipyrrole-5-carbaldehyde + NADH + H+. Catalysed by 4-hydroxy-2,2'-bipyrrole-5-methanol dehydrogenase (pigM, redV, K21785).
6. 4-Hydroxy-2,2'-bipyrrole-5-carbaldehyde <=> 4-Methoxy-2,2'-bipyrrole-5-carbaldehyde. Reaction R11670: 4-Hydroxy-2,2'-bipyrrole-5-carbaldehyde + S-Adenosyl-L-methionine <=> 4-Methoxy-2,2'-bipyrrole-5-carbaldehyde + S-Adenosyl-L-homocysteine [EC 2.1.1.-]. Catalysed by 4-hydroxy-2,2'-bipyrrole-5-carbaldehyde O-methyltransferase (pigF, K21786); 4-hydroxy-2,2'-bipyrrole-5-carbaldehyde O-methyltransferase (redI, K27675).
7. New starting compound: Dodecanoyl-[acyl-carrier protein] <=> Dodecanoic acid. Reaction R04014: Dodecanoyl-[acyl-carrier protein] + H2O <=> Acyl-carrier protein + Dodecanoic acid [EC 3.1.2.14, 3.1.2.21]. Catalysed by thioesterase (redJ, K21791).
8. Dodecanoic acid <=> 4-Keto-2-undecylpyrroline. Reaction R11664: Dodecanoic acid + Malonyl-CoA + Glycine <=> 4-Keto-2-undecylpyrroline + 2 H2O + 2 CO2 + CoA. Catalysed by polyketide synthase (redL, K21792).
9. 4-Keto-2-undecylpyrroline <=> 2-Undecylpyrrole. Reaction R11663: 4-Keto-2-undecylpyrroline + NADPH + H+ <=> 2-Undecylpyrrole + NADP+ + H2O. Catalysed by oxidoreductase (redK, K21793). Alternatively: Reaction R11666: 4-Keto-2-undecylpyrroline + NADH + H+ <=> 2-Undecylpyrrole + NAD+ + H2O. Catalysed by oxidoreductase (redK, K21793).
10. 4-Methoxy-2,2'-bipyrrole-5-carbaldehyde + 2-Undecylpyrrole <=> Undecylprodigiosin. Reaction R11673: 4-Methoxy-2,2'-bipyrrole-5-carbaldehyde + 2-Undecylpyrrole + ATP <=> Undecylprodigiosin + ADP + Orthophosphate. Catalysed by prodigiosin/undecylprodigiosin synthetase (pigC, redH, K21787).

Puromycin biosynthesis, ATP => puromycin (module M00889):
1. ATP <=> 3'-Keto-3'-deoxy-ATP. Reaction R05668: ATP + NAD+ <=> 3'-Keto-3'-deoxy-ATP + NADH + H+ [EC 1.-.-.-]. Catalysed by puromycin biosynthesis protein Pur10 (pur10, K12628).
2. 3'-Keto-3'-deoxy-ATP <=> 3'-Keto-3'-deoxy-AMP. Reaction R05669: 3'-Keto-3'-deoxy-ATP <=> 3'-Keto-3'-deoxy-AMP + Diphosphate [EC 3.-.-.-]. Catalysed by puromycin biosynthesis protein Pur7 (pur7, K12629).
3. Reaction R05670: 3'-Keto-3'-deoxy-AMP <=> 3'-Amino-3'-deoxy-AMP [EC 2.-.-.-]. Catalysed by puromycin biosynthesis protein Pur4 (pur4, K12630).
4. Reaction R05671: 3'-Amino-3'-deoxy-AMP + L-Tyrosine <=> N6,N6,O-Tridemethylpuromycin-5'-phosphate. Catalysed by puromycin biosynthesis protein Pur6 (pur6, K12631).
5. N6,N6,O-Tridemethylpuromycin-5'-phosphate <=> N-Acetyl-N6,N6,O-tridemethylpuromycin-5'-phosphate. Reaction R05672: N6,N6,O-Tridemethylpuromycin-5'-phosphate + Acetyl-CoA <=> N-Acetyl-N6,N6,O-tridemethylpuromycin-5'-phosphate + CoA [EC 2.3.-.-]. Catalysed by puromycin N-acetyltransferase (pac, K12632).
6. N-Acetyl-N6,N6,O-tridemethylpuromycin-5'-phosphate <=> N-Acetyl-N6,O-didemethylpuromycin-5'-phosphate. Reaction R05673: N-Acetyl-N6,N6,O-tridemethylpuromycin-5'-phosphate + S-Adenosyl-L-methionine <=> N-Acetyl-N6,O-didemethylpuromycin-5'-phosphate + S-Adenosyl-L-homocysteine [EC 2.-.-.-]. Catalysed by N-methyl-transferase (pur5, K12633).
7. N-Acetyl-N6,O-didemethylpuromycin-5'-phosphate <=> N-Acetyl-O-demethylpuromycin-5'-phosphate. Reaction R05674: N-Acetyl-N6,O-didemethylpuromycin-5'-phosphate + S-Adenosyl-L-methionine <=> N-Acetyl-O-demethylpuromycin-5'-phosphate + S-Adenosyl-L-homocysteine [EC 2.-.-.-]. Catalysed by N-methyl-transferase (pur5, K12633).
8. Reaction R05675: N-Acetyl-O-demethylpuromycin-5'-phosphate <=> N-Acetyl-O-demethylpuromycin. Catalysed by puromycin biosynthesis protein Pur3 (pur3, K12634).
9. N-Acetyl-O-demethylpuromycin <=> N-Acetylpuromycin. Reaction R05676: N-Acetyl-O-demethylpuromycin + S-Adenosyl-L-methionine <=> N-Acetylpuromycin + S-Adenosyl-L-homocysteine [EC 2.1.1.38]. Catalysed by O-demethylpuromycin O-methyltransferase (dmpM, K12635).
10. N-Acetylpuromycin <=> Puromycin. Reaction R05677: N-Acetylpuromycin + H2O <=> Puromycin + Acetate. Catalysed by N-acetylpuromycin N-acetylhydrolase (napH, K12636).

Prodigiosin biosynthesis, L-proline => prodigiosin (module M00837):
1. L-Proline <=> L-Prolyl-[pcp]. Reaction R06746 (cloN4, cloN5, pigI, pigG), as in step 1 of module M00838.
2. L-Prolyl-[pcp] <=> Pyrrole-2-carbonyl-[pcp]. Reaction R06747 (cloN3, pigA), as in step 2 of module M00838.
3. Pyrrole-2-carbonyl-[pcp] <=> Pyrrolyl-2-carboxyl-S-[acyl-carrier protein]. Reaction R11665 (pigJ), as in step 3 of module M00838.
4. Pyrrolyl-2-carboxyl-S-[acyl-carrier protein] <=> 4-Hydroxy-2,2'-bipyrrole-5-methanol. Reaction R11667 (pigH), as in step 4 of module M00838.
5. 4-Hydroxy-2,2'-bipyrrole-5-methanol <=> 4-Hydroxy-2,2'-bipyrrole-5-carbaldehyde. Reaction R11668 (pigM), as in step 5 of module M00838. Alternatively: Reaction R11669 (pigM), as in step 5 of module M00838.
6. 4-Hydroxy-2,2'-bipyrrole-5-carbaldehyde <=> 4-Methoxy-2,2'-bipyrrole-5-carbaldehyde. Reaction R11670 (pigF, redI), as in step 6 of module M00838.
7. New starting compound: trans-2-Octenal <=> (S)-3-Acetyloctanal. Reaction R11141: Pyruvate + trans-2-Octenal <=> (S)-3-Acetyloctanal + CO2 [EC 2.2.1.12]. Catalysed by 3-acetyloctanal synthase (pigD, K21428).
8. (S)-3-Acetyloctanal <=> 2-Methyl-3-n-amyl-dihydropyrrole. Reaction R11672: (S)-3-Acetyloctanal + Amino acid <=> 2-Methyl-3-n-amyl-dihydropyrrole + 2-Oxo acid [EC 2.6.1.-]. Catalysed by 3-acetyloctanal aminotransferase (pigE, K21778).
9. 2-Methyl-3-n-amyl-dihydropyrrole <=> 2-Methyl-3-n-amyl-pyrrole. Reaction R11661: 2-Methyl-3-n-amyl-dihydropyrrole + FAD <=> 2-Methyl-3-n-amyl-pyrrole + FADH2. Catalysed by 2-methyl-3-n-amyl-dihydropyrrolel dehydrogenase (pigB, K21779).
10. 4-Methoxy-2,2'-bipyrrole-5-carbaldehyde + 2-Methyl-3-n-amyl-pyrrole <=> Prodigiosin. Reaction R11662: 4-Methoxy-2,2'-bipyrrole-5-carbaldehyde + 2-Methyl-3-n-amyl-pyrrole + ATP <=> Prodigiosin + ADP + Orthophosphate. Catalysed by prodigiosin/undecylprodigiosin synthetase (pigC, redH, K21787).

Podophyllotoxin biosynthesis, coniferyl alcohol => podophyllotoxin (module M00902):
1. Reaction R12126: Coniferyl alcohol <=> (+)-Pinoresinol.
2. (+)-Pinoresinol <=> Lariciresinol. Reaction R10225: Lariciresinol + NADP+ <=> (+)-Pinoresinol + NADPH + H+ [EC 1.23.1.1]. Catalysed by pinoresinol/lariciresinol reductase (PLR, K21568).
3. Lariciresinol <=> Secoisolariciresinol. Reaction R10226: Secoisolariciresinol + NADP+ <=> Lariciresinol + NADPH + H+ [EC 1.23.1.2]. Catalysed by pinoresinol/lariciresinol reductase (PLR, K21568).
4. Secoisolariciresinol <=> Matairesinol. Reaction R10129: Secoisolariciresinol + 2 NAD+ <=> Matairesinol + 2 NADH + 2 H+ [EC 1.1.1.331]. Catalysed by secoisolariciresinol dehydrogenase (SDH, K19650).
5. Matairesinol <=> Pluviatolide. Reaction R11222: Matairesinol + [Reduced NADPH---hemoprotein reductase] + Oxygen <=> Pluviatolide + [Oxidized NADPH---hemoprotein reductase] + 2 H2O [EC 1.14.19.72]. Catalysed by (-)-pluviatolide synthase (CYP719A23_24, K21207).
6. Pluviatolide <=> Bursehernin. Reaction R11230: S-Adenosyl-L-methionine + Pluviatolide <=> S-Adenosyl-L-homocysteine + Bursehernin [EC 2.1.1.323]. Catalysed by (-)-pluviatolide 4-O-methyltransferase (OMT3, K21203).
7. Bursehernin <=> (-)-5'-Demethylyatein. Reaction R11211: Bursehernin + [Reduced NADPH---hemoprotein reductase] + Oxygen <=> (-)-5'-Demethylyatein + [Oxidized NADPH---hemoprotein reductase] + H2O [EC 1.14.14.131, 1.14.13.213]. Catalysed by bursehernin 5'-monooxygenase (CYP71CU1, K21205).
8. (-)-5'-Demethylyatein <=> Casimiroedine. Reaction R11545: S-Adenosyl-L-methionine + (-)-5'-Demethylyatein <=> S-Adenosyl-L-homocysteine + Dihydroanhydropodorhizol [EC 2.1.1.330]. Catalysed by 5'-demethylyatein 5'-O-methyltransferase (OMT1, K21204).
9. Casimiroedine <=> Deoxypodophyllotoxin. Reaction R11210: Dihydroanhydropodorhizol + 2-Oxoglutarate + Oxygen <=> Deoxypodophyllotoxin + Succinate + CO2 + H2O [EC 1.14.20.8]. Catalysed by (-)-deoxypodophyllotoxin synthase (K21202).
10. Reaction R12127: Deoxypodophyllotoxin <=> Podophyllotoxin.

Riboflavin biosynthesis, plants and bacteria, GTP => riboflavin/FMN/FAD (module M00125):
1. GTP <=> 2,5-Diamino-6-(5-phospho-D-ribosylamino)pyrimidin-4(3H)-one. Reaction R00425: GTP + 4 H2O <=> Formate + 2,5-Diamino-6-(5-phospho-D-ribosylamino)pyrimidin-4(3H)-one + 2 Orthophosphate [EC 3.5.4.25]. Catalysed by GTP cyclohydrolase II (ribA, RIB1, K01497); 3,4-dihydroxy 2-butanone 4-phosphate synthase / GTP cyclohydrolase II (ribBA, K14652).
2. 2,5-Diamino-6-(5-phospho-D-ribosylamino)pyrimidin-4(3H)-one <=> 5-Amino-6-(5'-phosphoribosylamino)uracil. Reaction R03459: 2,5-Diamino-6-(5-phospho-D-ribosylamino)pyrimidin-4(3H)-one + H2O <=> 5-Amino-6-(5'-phosphoribosylamino)uracil + Ammonia [EC 3.5.4.26]. Catalysed by diaminohydroxyphosphoribosylaminopyrimidine deaminase (ribD1, K01498); diaminohydroxyphosphoribosylaminopyrimidine deaminase / 5-amino-6-(5-phosphoribosylamino)uracil reductase (ribD, K11752).
3. 5-Amino-6-(5'-phosphoribosylamino)uracil <=> 5-Amino-6-(5'-phospho-D-ribitylamino)uracil. Reaction R03458: 5-Amino-6-(5'-phospho-D-ribitylamino)uracil + NADP+ <=> 5-Amino-6-(5'-phosphoribosylamino)uracil + NADPH + H+ [EC 1.1.1.193]. Catalysed by 5-amino-6-(5-phosphoribosylamino)uracil reductase (ribD2, K00082); diaminohydroxyphosphoribosylaminopyrimidine deaminase / 5-amino-6-(5-phosphoribosylamino)uracil reductase (ribD, K11752).
4. 5-Amino-6-(5'-phospho-D-ribitylamino)uracil <=> 5-Amino-6-(1-D-ribitylamino)uracil. Reaction R07280: 5-Amino-6-(5'-phospho-D-ribitylamino)uracil + H2O <=> 5-Amino-6-(1-D-ribitylamino)uracil + Orthophosphate [EC 3.1.3.104]. Catalysed by FMN hydrolase / 5-amino-6-(5-phospho-D-ribitylamino)uracil phosphatase (FHY1, K20860); FMN hydrolase / 5-amino-6-(5-phospho-D-ribitylamino)uracil phosphatase (ybjI, K20861); FMN hydrolase / 5-amino-6-(5-phospho-D-ribitylamino)uracil phosphatase (yigB, K20862); 5-amino-6-(5-phospho-D-ribitylamino)uracil phosphatase (K21063); 5-amino-6-(5-phospho-D-ribitylamino)uracil phosphatase (ycsE, yitU, K21064); 5-amino-6-(5-phospho-D-ribitylamino)uracil phosphatase (PYRP2, K22912).
5. New starting compound: D-Ribulose 5-phosphate <=> L-3,4-Dihydroxybutan-2-one 4-phosphate. Reaction R07281: D-Ribulose 5-phosphate <=> L-3,4-Dihydroxybutan-2-one 4-phosphate + Formate [EC 4.1.99.12]. Catalysed by 3,4-dihydroxy 2-butanone 4-phosphate synthase (ribB, RIB3, K02858); 3,4-dihydroxy 2-butanone 4-phosphate synthase / GTP cyclohydrolase II (ribBA, K14652).
6. 5-Amino-6-(1-D-ribitylamino)uracil + L-3,4-Dihydroxybutan-2-one 4-phosphate <=> 6,7-Dimethyl-8-(D-ribityl)lumazine. Reaction R04457: 5-Amino-6-(1-D-ribitylamino)uracil + L-3,4-Dihydroxybutan-2-one 4-phosphate <=> 6,7-Dimethyl-8-(D-ribityl)lumazine + 2 H2O + Orthophosphate [EC 2.5.1.78]. Catalysed by 6,7-dimethyl-8-ribityllumazine synthase (ribH, RIB4, K00794).
7. 6,7-Dimethyl-8-(D-ribityl)lumazine <=> Riboflavin. Reaction R00066: 2 6,7-Dimethyl-8-(D-ribityl)lumazine <=> Riboflavin + 5-Amino-6-(1-D-ribitylamino)uracil [EC 2.5.1.9]. Catalysed by riboflavin synthase (ribE, RIB5, K00793).
8. Riboflavin <=> FMN. Reaction R00549: ATP + Riboflavin <=> ADP + FMN [EC 2.7.1.26]. Catalysed by riboflavin kinase (RFK, FMN1, K00861); riboflavin kinase / FMN adenylyltransferase (ribF, K11753); riboflavin kinase / FMN hydrolase (FHY, K20884).
9. FMN <=> FAD. Reaction R00161: ATP + FMN <=> Diphosphate + FAD [EC 2.7.7.2]. Catalysed by FAD synthetase (FLAD1, K00953); riboflavin kinase / FMN adenylyltransferase (ribF, K11753); FAD synthetase (ribL, K14656); FAD synthetase (RIBF, K22949).

Menaquinone biosynthesis, chorismate (+ polyprenyl-PP) => menaquinol (module M00116):
1. Chorismate <=> Isochorismate. Reaction R01717 (pchA, entC, menF, PHYLLO), as in step 1 of module M00932.
2. Isochorismate <=> 2-Succinyl-5-enolpyruvyl-6-hydroxy-3-cyclohexene-1-carboxylate. Reaction R08165 (menD, PHYLLO), as in step 2 of module M00932.
3. 2-Succinyl-5-enolpyruvyl-6-hydroxy-3-cyclohexene-1-carboxylate <=> (1R,6R)-6-Hydroxy-2-succinylcyclohexa-2,4-diene-1-carboxylate. Reaction R08166 (menH, PHYLLO), as in step 3 of module M00932.
4. (1R,6R)-6-Hydroxy-2-succinylcyclohexa-2,4-diene-1-carboxylate <=> 2-Succinylbenzoate. Reaction R04031 (menC, PHYLLO), as in step 4 of module M00932.
5. 2-Succinylbenzoate <=> 2-Succinylbenzoyl-CoA. Reaction R04030 (menE, AAE14), as in step 5 of module M00932.
6. 2-Succinylbenzoyl-CoA <=> 1,4-Dihydroxy-2-naphthoyl-CoA. Reaction R07263 (menB), as in step 6 of module M00932.
